Organism: Homo sapiens
Source: UniProt_keyword, locational category of intercellular communication

Members (5218):
- ODR4, OGFOD3, OLR1, OMA1, OPA1, OPALIN, OPN1LW, OPN1MW, OPN1MW2, OPN1MW3, OPN1SW, OPN3, OPN4, OPN5, OPRD1, OPRK1, OPRL1, OPRM1, OR10A2, OR10A3, OR10A4, OR10A5, OR10A6, OR10A7, OR10AC1, OR10AD1, OR10AG1, OR10C1, OR10D3, OR10D4P, OR10G2, OR10G3, OR10G4, OR10G6, OR10G7, OR10G8, OR10G9, OR10H1, OR10H2, OR10H3, OR10H4, OR10H5, OR10J1, OR10J3, OR10J4, OR10J5, OR10J6P, OR10K1, OR10K2, OR10P1
- OR10Q1, OR10R2, OR10S1, OR10T2, OR10V1, OR10W1, OR10X1, OR10Z1, OR11A1, OR11G2, OR11H1, OR11H12, OR11H2, OR11H4, OR11H6, OR11H7, OR11L1, OR12D1, OR12D2, OR12D3, OR13A1, OR13C2, OR13C3, OR13C4, OR13C5, OR13C6P, OR13C7, OR13C8, OR13C9, OR13D1, OR13F1, OR13G1, OR13H1, OR13J1, OR14A16, OR14A2, OR14C36, OR14I1, OR14J1, OR14K1, OR14L1, OR1A1, OR1A2, OR1B1, OR1C1, OR1D2, OR1D4, OR1D5, OR1E1, OR1E2
- OR1E3, OR1F1, OR1F12P, OR1F2P, OR1G1, OR1I1, OR1J1, OR1J2, OR1J4, OR1K1, OR1L1, OR1L3, OR1L4, OR1L6, OR1L8, OR1M1, OR1N1, OR1N2, OR1P1, OR1Q1, OR1S1, OR1S2, OR2A1, OR2A12, OR2A14, OR2A2, OR2A25, OR2A4, OR2A5, OR2A7, OR2AE1, OR2AG1, OR2AG2, OR2AJ1, OR2AK2, OR2AP1, OR2AT4, OR2B11, OR2B2, OR2B3, OR2B6, OR2B8, OR2C1, OR2C3, OR2D2, OR2D3, OR2F1, OR2F2, OR2G2, OR2G3
- OR2G6, OR2H1, OR2H2, OR2I1, OR2J1, OR2J2, OR2J3, OR2K2, OR2L13, OR2L2, OR2L3, OR2L5, OR2L8, OR2M2, OR2M3, OR2M4, OR2M5, OR2M7, OR2S2, OR2T1, OR2T10, OR2T11, OR2T12, OR2T2, OR2T27, OR2T29, OR2T3, OR2T33, OR2T34, OR2T35, OR2T4, OR2T5, OR2T6, OR2T7, OR2T8, OR2V1, OR2V2, OR2W1, OR2W3, OR2W5P, OR2W6P, OR2Y1, OR2Z1, OR3A1, OR3A2, OR3A3, OR3A4P, OR4A15, OR4A16, OR4A47
- OR4A4P, OR4A5, OR4A8, OR4B1, OR4C11, OR4C12, OR4C13, OR4C15, OR4C16, OR4C3, OR4C45, OR4C46, OR4C5, OR4C6, OR4D1, OR4D10, OR4D11, OR4D2, OR4D5, OR4D6, OR4D9, OR4E1, OR4E2, OR4F15, OR4F17, OR4F21, OR4F3, OR4F4, OR4F5, OR4F6, OR4K1, OR4K13, OR4K14, OR4K15, OR4K17, OR4K2, OR4K3, OR4K5, OR4L1, OR4M1, OR4M2, OR4M2B, OR4N2, OR4N4, OR4N4C, OR4N5, OR4P4, OR4Q2, OR4Q3, OR4S1
- OR4S2, OR4X1, OR4X2, OR51A2, OR51A4, OR51A7, OR51B2, OR51B4, OR51B5, OR51B6, OR51C1, OR51D1, OR51E1, OR51E2, OR51F1, OR51F2, OR51G1, OR51G2, OR51H1, OR51I1, OR51I2, OR51J1, OR51L1, OR51M1, OR51Q1, OR51S1, OR51T1, OR51V1, OR52A1, OR52A4P, OR52A5, OR52B2, OR52B4, OR52B6, OR52D1, OR52E1, OR52E2, OR52E4, OR52E5, OR52E6, OR52E8, OR52H1, OR52I1, OR52I2, OR52J3, OR52K1, OR52K2, OR52L1, OR52L2P, OR52M1
- OR52N1, OR52N2, OR52N4, OR52N5, OR52P1, OR52R1, OR52W1, OR52Z1P, OR56A1, OR56A3, OR56A4, OR56A5, OR56B1, OR56B2, OR56B4, OR5A1, OR5A2, OR5AC1, OR5AC2, OR5AK2, OR5AK3P, OR5AL1, OR5AN1, OR5AP2, OR5AR1, OR5AS1, OR5AU1, OR5B12, OR5B17, OR5B2, OR5B21, OR5B3, OR5BS1, OR5C1, OR5D13, OR5D14, OR5D16, OR5D18, OR5F1, OR5G3, OR5H1, OR5H14, OR5H15, OR5H2, OR5H6, OR5H8, OR5I1, OR5J2, OR5K1, OR5K2
- OR5K3, OR5K4, OR5L1, OR5L2, OR5M1, OR5M10, OR5M11, OR5M3, OR5M8, OR5M9, OR5P2, OR5P3, OR5T1, OR5T2, OR5T3, OR5V1, OR5W2, OR6A2, OR6B1, OR6B2, OR6B3, OR6C1, OR6C2, OR6C3, OR6C4, OR6C6, OR6C65, OR6C68, OR6C70, OR6C74, OR6C75, OR6C76, OR6F1, OR6J1, OR6K2, OR6K3, OR6K6, OR6M1, OR6N1, OR6N2, OR6P1, OR6Q1, OR6S1, OR6T1, OR6V1, OR6X1, OR6Y1, OR7A10, OR7A17, OR7A2P
- OR7A5, OR7C1, OR7C2, OR7D2, OR7D4, OR7E24, OR7G1, OR7G2, OR7G3, OR8A1, OR8B12, OR8B2, OR8B3, OR8B4, OR8B8, OR8D1, OR8D2, OR8D4, OR8G1, OR8G2P, OR8G3, OR8G5, OR8H1, OR8H2, OR8H3, OR8I2, OR8J1, OR8J2, OR8J3, OR8K1, OR8K3, OR8K5, OR8S1, OR8U1, OR8U3, OR8U8, OR8U9, OR9A1P, OR9A2, OR9A4, OR9G1, OR9G4, OR9G9, OR9H1, OR9I1, OR9K2, OR9Q1, OR9Q2, ORAI1, ORAI2
- ORAI3, ORMDL1, ORMDL2, ORMDL3, OSBPL5, OSBPL8, OSCAR, OSMR, OST4, OSTC, OSTM1, OTOF, OTOP1, OTOP2, OTOP3, OXA1L, OXER1, OXGR1, OXTR, P2RX1, P2RX2, P2RX3, P2RX4, P2RX5, P2RX6, P2RX7, P2RY1, P2RY10, P2RY11, P2RY12, P2RY13, P2RY14, P2RY2, P2RY4, P2RY6, P2RY8, P4HTM, PACC1, PAG1, PAM, PANX1, PANX2, PANX3, PAPPA-AS1, PAQR3, PAQR4, PAQR5, PAQR6, PAQR7, PAQR8
- PAQR9, PARL, PARM1, PARP16, PCDH1, PCDH10, PCDH11X, PCDH11Y, PCDH12, PCDH15, PCDH17, PCDH18, PCDH19, PCDH20, PCDH7, PCDH8, PCDH9, PCDHA1, PCDHA10, PCDHA11, PCDHA12, PCDHA13, PCDHA2, PCDHA3, PCDHA4, PCDHA5, PCDHA6, PCDHA7, PCDHA8, PCDHA9, PCDHAC1, PCDHAC2, PCDHB1, PCDHB10, PCDHB11, PCDHB12, PCDHB13, PCDHB14, PCDHB15, PCDHB16, PCDHB18P, PCDHB2, PCDHB3, PCDHB4, PCDHB5, PCDHB6, PCDHB7, PCDHB8, PCDHB9, PCDHGA1
- PCDHGA10, PCDHGA11, PCDHGA12, PCDHGA2, PCDHGA3, PCDHGA4, PCDHGA5, PCDHGA6, PCDHGA7, PCDHGA8, PCDHGA9, PCDHGB1, PCDHGB2, PCDHGB3, PCDHGB4, PCDHGB5, PCDHGB6, PCDHGB7, PCDHGC3, PCDHGC4, PCDHGC5, PCNX1, PCNX2, PCNX3, PCNX4, PCSK4, PCSK5, PCSK7, PDCD1, PDCD1LG2, PDE3A, PDE3B, PDGFRA, PDGFRB, PDPN, PDZD8, PDZK1IP1, PEAR1, PECAM1, PEDS1, PEMT, PERP, PET100, PEX10, PEX11A, PEX11B, PEX11G, PEX12, PEX13, PEX14
- PEX16, PEX2, PEX26, PEX3, PGAM5, PGAP1, PGAP2, PGAP3, PGAP4, PGAP6, PGRMC1, PGRMC2, PHEX, PHTF1, PHTF2, PIANP, PIEZO1, PIEZO2, PIGA, PIGB, PIGBOS1, PIGC, PIGF, PIGG, PIGK, PIGL, PIGM, PIGN, PIGO, PIGP, PIGQ, PIGR, PIGS, PIGT, PIGU, PIGV, PIGW, PIGX, PIGY, PIGZ, PIK3IP1, PILRA, PILRB, PINK1, PIP4P1, PIP4P2, PIRT, PISD, PKD1, PKD1L1
- PKD1L2, PKD1L3, PKD2, PKD2L1, PKD2L2, PKDREJ, PKHD1, PKHD1L1, PLA2G6, PLA2R1, PLAAT1, PLAAT2, PLAAT3, PLAAT4, PLB1, PLD3, PLD4, PLD5, PLD6, PLGRKT, PLLP, PLN, PLP1, PLP2, PLPP1, PLPP2, PLPP3, PLPP4, PLPP5, PLPP6, PLPP7, PLPPR1, PLPPR2, PLPPR3, PLPPR4, PLPPR5, PLSCR1, PLSCR2, PLSCR3, PLSCR4, PLVAP, PLXDC1, PLXDC2, PLXNA1, PLXNA2, PLXNA3, PLXNA4, PLXNB1, PLXNB2, PLXNB3
- PLXNC1, PLXND1, PMEL, PMEPA1, PMIS2, PMP22, PNLDC1, PNPLA2, PNPLA3, PNPLA6, PNPLA7, PNPLA8, PODXL, PODXL2, POM121, POM121C, POMGNT1, POMGNT2, POMK, POMT1, POMT2, POPDC1, POPDC2, POPDC3, POR, PORCN, PPM1L, PPP1R3A, PPP1R3F, PRAF2, PREB, PRF1, PRIMA1, PRLHR, PRLR, PRNP, PROCR, PROKR1, PROKR2, PROM1, PROM2, PRPH2, PRR7, PRRG1, PRRG2, PRRG3, PRRG4, PRRT1, PRRT1B, PRRT2
- PRRT3, PRRT4, PRSS8, PRTG, PSD2, PSEN1, PSEN2, PSENEN, PTAFR, PTCH1, PTCH2, PTCHD1, PTCHD3, PTCHD4, PTCRA, PTDSS1, PTDSS2, PTGDR, PTGDR2, PTGER1, PTGER2, PTGER3, PTGER4, PTGES, PTGES2, PTGFR, PTGFRN, PTGIR, PTGIS, PTH1R, PTH2R, PTK7, PTPN5, PTPRA, PTPRB, PTPRC, PTPRCAP, PTPRD, PTPRE, PTPRF, PTPRG, PTPRH, PTPRJ, PTPRK, PTPRM, PTPRN, PTPRN2, PTPRO, PTPRQ, PTPRR
- PTPRS, PTPRT, PTPRU, PTPRZ1, PTRH2, PTTG1IP, PTTG1IP2, PVR, PVRIG, PXMP2, PXMP4, PXYLP1, QPCTL, QRFPR, QSOX1, QSOX2, RAB5IF, RABAC1, RAET1E, RAET1G, RAMP1, RAMP2, RAMP3, RARRES1, RCE1, RDH10, RDH11, RDH16, RDH5, RDH8, REELD1, REEP1, REEP2, REEP3, REEP4, REEP5, REEP6, RELL1, RELL2, RELT, RER1, RET, RETREG1, RETREG2, RETREG3, RFNG, RFT1, RGR, RGS9BP, RGSL1
- RHAG, RHBDD1, RHBDD2, RHBDD3, RHBDF1, RHBDF2, RHBDL1, RHBDL2, RHBDL3, RHBG, RHCE, RHCG, RHD, RHEX, RHO, RHOT1, RHOT2, RIC3, RMDN2, RMDN3, RNASEK, RNF103, RNF112, RNF121, RNF122, RNF128, RNF13, RNF130, RNF133, RNF139, RNF144A, RNF144B, RNF145, RNF148, RNF149, RNF150, RNF152, RNF167, RNF170, RNF175, RNF180, RNF182, RNF183, RNF185, RNF186, RNF19A, RNF19B, RNF215, RNF217, RNF222
- RNF223, RNF225, RNF228, RNF24, RNF26, RNF32-DT, RNF43, RNF5, RNFT1, RNFT2, ROBO1, ROBO2, ROBO3, ROM1, ROMO1, ROR1, ROR2, ROS1, RPN1, RPN2, RPP38-DT, RPRM, RPRML, RRBP1, RRH, RRP12, RTL1, RTN1, RTN2, RTN3, RTN4, RTP1, RTP2, RTP3, RTP4, RTP5, RUSF1, RXFP1, RXFP2, RXFP3, RXFP4, RXYLT1, RYK, RYR1, RYR2, RYR3, S1PR1, S1PR2, S1PR3, S1PR4
- S1PR5, SACM1L, SAMD8, SAMM50, SARAF, SC5D, SCAI, SCAMP1, SCAMP2, SCAMP3, SCAMP4, SCAMP5, SCAP, SCARA3, SCARA5, SCARB1, SCARB2, SCARF1, SCARF2, SCART1, SCD, SCD5, SCIMP, SCN10A, SCN11A, SCN1A, SCN1B, SCN2A, SCN2B, SCN3A, SCN3B, SCN4A, SCN4B, SCN5A, SCN7A, SCN8A, SCN9A, SCNN1A, SCNN1B, SCNN1D, SCNN1G, SCO1, SCO2, SCTR, SDC1, SDC2, SDC3, SDC4, SDHC, SDHD
- SDIM1, SDK1, SDK2, SDR16C5, SDR42E1, SEC11A, SEC11B, SEC11C, SEC22A, SEC22B, SEC22C, SEC61A1, SEC61A2, SEC61B, SEC61G, SEC62, SEC63, SECTM1, SEL1L, SEL1L2, SEL1L3, SELE, SELENOI, SELENOK, SELENOS, SELENOT, SELL, SELP, SELPLG, SEMA4A, SEMA4B, SEMA4C, SEMA4D, SEMA4F, SEMA4G, SEMA5A, SEMA5B, SEMA6A, SEMA6B, SEMA6C, SEMA6D, SERAC1, SERINC1, SERINC2, SERINC3, SERINC4, SERINC5, SERP1, SERP2, SERTM1
- SERTM2, SEZ6, SEZ6L, SEZ6L2, SFT2D1, SFT2D2, SFT2D3, SFXN1, SFXN2, SFXN3, SFXN4, SFXN5, SGCA, SGCB, SGCD, SGCE, SGCG, SGCZ, SGMS1, SGMS2, SGPL1, SGPP1, SGPP2, SHISA2, SHISA3, SHISA4, SHISA5, SHISA6, SHISA7, SHISA8, SHISA9, SHISAL1, SHISAL2A, SHISAL2B, SI, SIDT1, SIDT2, SIGIRR, SIGLEC1, SIGLEC10, SIGLEC11, SIGLEC12, SIGLEC14, SIGLEC15, SIGLEC16, SIGLEC5, SIGLEC6, SIGLEC7, SIGLEC8, SIGLEC9
- SIGLECL1, SIGMAR1, SIRPA, SIRPB1, SIRPB2, SIRPG, SIT1, SLAMF1, SLAMF6, SLAMF7, SLAMF8, SLAMF9, SLC10A1, SLC10A2, SLC10A3, SLC10A4, SLC10A5, SLC10A6, SLC10A7, SLC11A1, SLC11A2, SLC12A1, SLC12A2, SLC12A3, SLC12A4, SLC12A5, SLC12A6, SLC12A7, SLC12A8, SLC12A9, SLC13A1, SLC13A2, SLC13A3, SLC13A4, SLC13A5, SLC14A1, SLC14A2, SLC15A1, SLC15A2, SLC15A3, SLC15A4, SLC15A5, SLC16A1, SLC16A10, SLC16A11, SLC16A12, SLC16A13, SLC16A14, SLC16A2, SLC16A3
- SLC16A4, SLC16A5, SLC16A6, SLC16A7, SLC16A8, SLC16A9, SLC17A1, SLC17A2, SLC17A3, SLC17A4, SLC17A5, SLC17A6, SLC17A7, SLC17A8, SLC17A9, SLC18A1, SLC18A2, SLC18A3, SLC18B1, SLC19A1, SLC19A2, SLC19A3, SLC1A1, SLC1A2, SLC1A3, SLC1A4, SLC1A5, SLC1A6, SLC1A7, SLC20A1, SLC20A2, SLC22A1, SLC22A10, SLC22A11, SLC22A12, SLC22A13, SLC22A14, SLC22A15, SLC22A16, SLC22A17, SLC22A2, SLC22A20P, SLC22A23, SLC22A24, SLC22A25, SLC22A3, SLC22A31, SLC22A4, SLC22A5, SLC22A6
- SLC22A7, SLC22A8, SLC22A9, SLC23A1, SLC23A2, SLC23A3, SLC24A1, SLC24A2, SLC24A3, SLC24A4, SLC24A5, SLC25A1, SLC25A10, SLC25A11, SLC25A12, SLC25A13, SLC25A14, SLC25A15, SLC25A16, SLC25A17, SLC25A18, SLC25A19, SLC25A2, SLC25A20, SLC25A21, SLC25A22, SLC25A23, SLC25A24, SLC25A25, SLC25A26, SLC25A27, SLC25A28, SLC25A29, SLC25A3, SLC25A30, SLC25A31, SLC25A32, SLC25A33, SLC25A34, SLC25A35, SLC25A36, SLC25A37, SLC25A38, SLC25A39, SLC25A4, SLC25A40, SLC25A41, SLC25A42, SLC25A43, SLC25A44
- SLC25A45, SLC25A46, SLC25A47, SLC25A48, SLC25A5, SLC25A51, SLC25A52, SLC25A53, SLC25A6, SLC26A1, SLC26A10P, SLC26A11, SLC26A2, SLC26A3, SLC26A4, SLC26A5, SLC26A6, SLC26A7, SLC26A8, SLC26A9, SLC27A1, SLC27A2, SLC27A3, SLC27A4, SLC27A5, SLC27A6, SLC28A1, SLC28A2, SLC28A3, SLC29A1, SLC29A2, SLC29A3, SLC29A4, SLC2A1, SLC2A10, SLC2A11, SLC2A12, SLC2A13, SLC2A14, SLC2A2, SLC2A3, SLC2A4, SLC2A5, SLC2A6, SLC2A7, SLC2A8, SLC2A9, SLC30A1, SLC30A10, SLC30A2
- SLC30A3, SLC30A4, SLC30A5, SLC30A6, SLC30A7, SLC30A8, SLC30A9, SLC31A1, SLC31A2, SLC32A1, SLC33A1, SLC34A1, SLC34A2, SLC34A3, SLC35A1, SLC35A2, SLC35A3, SLC35A4, SLC35A5, SLC35B1, SLC35B2, SLC35B3, SLC35B4, SLC35C1, SLC35C2, SLC35D1, SLC35D2, SLC35D3, SLC35E1, SLC35E2A, SLC35E2B, SLC35E3, SLC35E4, SLC35F1, SLC35F2, SLC35F3, SLC35F4, SLC35F5, SLC35F6, SLC35G1, SLC35G2, SLC35G3, SLC35G4, SLC35G5, SLC35G6, SLC36A1, SLC36A2, SLC36A3, SLC36A4, SLC37A1
- SLC37A2, SLC37A3, SLC37A4, SLC38A1, SLC38A10, SLC38A11, SLC38A2, SLC38A3, SLC38A4, SLC38A5, SLC38A6, SLC38A7, SLC38A8, SLC38A9, SLC39A1, SLC39A10, SLC39A11, SLC39A12, SLC39A13, SLC39A14, SLC39A2, SLC39A3, SLC39A4, SLC39A5, SLC39A6, SLC39A7, SLC39A8, SLC39A9, SLC3A1, SLC3A2, SLC40A1, SLC41A1, SLC41A2, SLC41A3, SLC43A1, SLC43A2, SLC43A3, SLC44A1, SLC44A2, SLC44A3, SLC44A4, SLC44A5, SLC45A1, SLC45A2, SLC45A3, SLC45A4, SLC46A1, SLC46A2, SLC46A3, SLC47A1
- SLC47A2, SLC48A1, SLC49A3, SLC49A4, SLC4A1, SLC4A10, SLC4A11, SLC4A2, SLC4A3, SLC4A4, SLC4A5, SLC4A7, SLC4A8, SLC4A9, SLC50A1, SLC51A, SLC51B, SLC52A1, SLC52A2, SLC52A3, SLC5A1, SLC5A10, SLC5A11, SLC5A12, SLC5A2, SLC5A3, SLC5A4, SLC5A5, SLC5A6, SLC5A7, SLC5A8, SLC5A9, SLC66A1, SLC66A2, SLC66A3, SLC67A1, SLC6A1, SLC6A11, SLC6A12, SLC6A13, SLC6A14, SLC6A15, SLC6A16, SLC6A17, SLC6A18, SLC6A19, SLC6A2, SLC6A20, SLC6A3, SLC6A4
- SLC6A5, SLC6A6, SLC6A7, SLC6A8, SLC6A9, SLC7A1, SLC7A10, SLC7A11, SLC7A13, SLC7A14, SLC7A2, SLC7A3, SLC7A4, SLC7A5, SLC7A5P1, SLC7A5P2, SLC7A6, SLC7A7, SLC7A8, SLC7A9, SLC8A1, SLC8A2, SLC8A3, SLC8B1, SLC9A1, SLC9A2, SLC9A3, SLC9A4, SLC9A5, SLC9A6, SLC9A7, SLC9A8, SLC9A9, SLC9B1, SLC9B1P1, SLC9B2, SLC9C1, SLC9C2, SLCO1A2, SLCO1B1, SLCO1B3, SLCO1B3-SLCO1B7, SLCO1B7, SLCO1C1, SLCO2A1, SLCO2B1, SLCO3A1, SLCO4A1, SLCO4C1, SLCO5A1
- SLCO6A1, SLFN12L, SLITRK1, SLITRK2, SLITRK3, SLITRK4, SLITRK5, SLITRK6, SLMAP, SLN, SMAGP, SMCO1, SMCO2, SMCO3, SMCO4, SMDT1, SMIM1, SMIM10, SMIM11, SMIM12, SMIM13, SMIM14, SMIM15, SMIM17, SMIM18, SMIM19, SMIM2, SMIM20, SMIM21, SMIM22, SMIM23, SMIM24, SMIM26, SMIM27, SMIM28, SMIM29, SMIM3, SMIM30, SMIM31, SMIM32, SMIM33, SMIM34, SMIM35, SMIM36, SMIM38, SMIM39, SMIM40, SMIM41, SMIM42, SMIM43
- SMIM44, SMIM45, SMIM46, SMIM47, SMIM5, SMIM7, SMIM8, SMIM9, SMLR1, SMO, SMPD2, SMPD4, SNN, SNORC, SNPH, SNX14, SOAT1, SOAT2, SORCS1, SORCS2, SORCS3, SORL1, SORT1, SPAAR, SPACA1, SPACA3, SPACA6, SPAG4, SPATA25, SPATA31A1, SPATA31A3, SPATA31A5, SPATA31A6, SPATA31A7, SPATA31C1, SPATA31C2, SPATA31D1, SPATA31D3, SPATA31D4, SPATA31E1, SPATA31F1, SPATA31F3, SPATA31J1, SPATA9, SPCS1, SPCS2, SPCS3, SPEM1, SPEM2, SPEM3
- SPG7, SPINT2, SPN, SPNS1, SPNS2, SPNS3, SPPL2A, SPPL2B, SPPL2C, SPPL3, SPRING1, SPTLC1, SPTLC2, SPTLC3, SPTSSA, SPTSSB, SRD5A1, SRD5A2, SRD5A3, SREBF1, SREBF2, SRPRB, SSMEM1, SSPN, SSR1, SSR2, SSR3, SSR4, SSTR1, SSTR2, SSTR3, SSTR4, SSTR5, ST14, ST3GAL1, ST3GAL2, ST3GAL3, ST3GAL4, ST3GAL5, ST3GAL6, ST6GAL1, ST6GAL2, ST6GALNAC1, ST6GALNAC2, ST6GALNAC3, ST6GALNAC4, ST6GALNAC5, ST6GALNAC6, ST7, ST7L
- ST8SIA1, ST8SIA2, ST8SIA3, ST8SIA4, ST8SIA5, ST8SIA6, STAB1, STAB2, STARD3, STARD3NL, STBD1, STEAP1, STEAP1B, STEAP2, STEAP3, STEAP4, STIM1, STIM2, STIMATE, STING1, STMP1, STOML1, STOML3, STRA6, STRIT1, STS, STT3A, STT3B, STUM, STX10, STX12, STX16, STX17, STX18, STX1A, STX1B, STX2, STX3, STX4, STX5, STX6, STX7, STX8, STYK1, SUCNR1, SUCO, SUN1, SUN2, SUN3, SUN5
- SURF1, SURF4, SUSD1, SUSD2, SUSD3, SUSD4, SUSD5, SUSD6, SV2A, SV2B, SV2C, SVOP, SVOPL, SYBU, SYNDIG1, SYNDIG1L, SYNE1, SYNE2, SYNE3, SYNE4, SYNGR1, SYNGR2, SYNGR3, SYNGR4, SYNJ2BP, SYNPR, SYP, SYPL1, SYPL2, SYS1, SYT1, SYT10, SYT11, SYT12, SYT13, SYT14, SYT15, SYT2, SYT3, SYT4, SYT5, SYT6, SYT7, SYT8, SYT9, SYVN1, TAAR1, TAAR2, TAAR3P, TAAR5
- TAAR6, TAAR8, TAAR9, TACR1, TACR2, TACR3, TACSTD2, TANGO6, TAOK2, TAP1, TAP2, TAPBP, TAPBPL, TAPT1, TARM1, TAS1R1, TAS1R2, TAS1R3, TAS2R1, TAS2R10, TAS2R13, TAS2R14, TAS2R16, TAS2R19, TAS2R2, TAS2R20, TAS2R3, TAS2R30, TAS2R31, TAS2R33, TAS2R36, TAS2R38, TAS2R39, TAS2R4, TAS2R40, TAS2R41, TAS2R42, TAS2R43, TAS2R45, TAS2R46, TAS2R5, TAS2R50, TAS2R60, TAS2R7, TAS2R8, TAS2R9, TBC1D20, TBC1D9B, TBXA2R, TBXAS1
- TCIRG1, TCP11, TCTA, TCTN2, TCTN3, TECR, TECRL, TEDDM1, TEK, TENM1, TENM2, TENM3, TENM4, TEX2, TEX261, TEX264, TEX28, TEX29, TEX38, TEX46, TEX50, TEX51, TFR2, TFRC, TGFA, TGFBR1, TGFBR2, TGFBR3, TGFBR3L, TGOLN2, THBD, THSD1, THSD7A, THSD7B, TIE1, TIGIT, TIMD4, TIMM17A, TIMM17B, TIMM21, TIMM22, TIMM23, TIMM23B, TIMM29, TIMM50, TIMMDC1, TLCD1, TLCD2, TLCD3A, TLCD3B
- TLCD4, TLCD5, TLR1, TLR10, TLR2, TLR3, TLR4, TLR5, TLR6, TLR7, TLR8, TLR9, TM2D1, TM2D2, TM2D3, TM4SF1, TM4SF18, TM4SF19, TM4SF20, TM4SF4, TM4SF5, TM6SF1, TM6SF2, TM7SF2, TM7SF3, TM9SF1, TM9SF2, TM9SF3, TM9SF4, TMBIM1, TMBIM4, TMBIM6, TMC1, TMC2, TMC3, TMC4, TMC5, TMC6, TMC7, TMC8, TMCC1, TMCC2, TMCC3, TMCO1, TMCO2, TMCO3, TMCO4, TMCO5A, TMCO5B, TMCO6
- TMDD1, TMED1, TMED10, TMED2, TMED3, TMED4, TMED5, TMED6, TMED7, TMED9, TMEFF1, TMEFF2, TMEM100, TMEM101, TMEM102, TMEM104, TMEM105, TMEM106A, TMEM106B, TMEM106C, TMEM107, TMEM108, TMEM109, TMEM11, TMEM114, TMEM115, TMEM116, TMEM117, TMEM119, TMEM120A, TMEM120B, TMEM121, TMEM123, TMEM125, TMEM126A, TMEM126B, TMEM127, TMEM128, TMEM129, TMEM130, TMEM131, TMEM131L, TMEM132A, TMEM132B, TMEM132C, TMEM132D, TMEM132E, TMEM134, TMEM135, TMEM138
- TMEM139, TMEM140, TMEM141, TMEM143, TMEM144, TMEM145, TMEM147, TMEM14A, TMEM14B, TMEM14C, TMEM14DP, TMEM14EP, TMEM150A, TMEM150B, TMEM150C, TMEM151A, TMEM151B, TMEM154, TMEM156, TMEM158, TMEM160, TMEM161A, TMEM161B, TMEM163, TMEM164, TMEM165, TMEM167A, TMEM167B, TMEM168, TMEM169, TMEM17, TMEM170A, TMEM170B, TMEM171, TMEM174, TMEM175, TMEM176A, TMEM176B, TMEM177, TMEM178A, TMEM178B, TMEM179, TMEM179B, TMEM18, TMEM181, TMEM182, TMEM183A, TMEM183BP, TMEM184A, TMEM184B
- TMEM184C, TMEM185A, TMEM185B, TMEM186, TMEM187, TMEM19, TMEM190, TMEM191A, TMEM191B, TMEM191C, TMEM192, TMEM196, TMEM198, TMEM200A, TMEM200B, TMEM200C, TMEM201, TMEM202, TMEM203, TMEM204, TMEM205, TMEM207, TMEM208, TMEM209, TMEM210, TMEM212, TMEM213, TMEM214, TMEM215, TMEM216, TMEM217, TMEM217B, TMEM218, TMEM219, TMEM220, TMEM221, TMEM222, TMEM223, TMEM225, TMEM225B, TMEM229A, TMEM229B, TMEM230, TMEM231, TMEM232, TMEM233, TMEM234, TMEM235, TMEM236, TMEM237
- TMEM238, TMEM238L, TMEM239, TMEM240, TMEM241, TMEM242, TMEM243, TMEM244, TMEM245, TMEM247, TMEM248, TMEM249, TMEM25, TMEM250, TMEM252, TMEM253, TMEM254, TMEM255A, TMEM255B, TMEM256, TMEM258, TMEM259, TMEM26, TMEM260, TMEM262, TMEM263, TMEM265, TMEM266, TMEM267, TMEM268, TMEM269, TMEM270, TMEM271, TMEM272, TMEM273, TMEM275, TMEM276, TMEM278, TMEM30A, TMEM30B, TMEM30CP, TMEM31, TMEM33, TMEM35A, TMEM35B, TMEM37, TMEM38A, TMEM38B, TMEM39A, TMEM39B
- TMEM40, TMEM41A, TMEM41B, TMEM42, TMEM43, TMEM44, TMEM45A, TMEM45B, TMEM47, TMEM50A, TMEM50B, TMEM51, TMEM52, TMEM52B, TMEM53, TMEM54, TMEM59, TMEM59L, TMEM60, TMEM61, TMEM62, TMEM63A, TMEM63B, TMEM63C, TMEM64, TMEM65, TMEM67, TMEM68, TMEM69, TMEM70, TMEM71, TMEM72, TMEM74, TMEM74B, TMEM78, TMEM79, TMEM80, TMEM81, TMEM82, TMEM86A, TMEM86B, TMEM87A, TMEM87B, TMEM88, TMEM89, TMEM8B, TMEM9, TMEM91, TMEM92, TMEM94
- TMEM95, TMEM97, TMEM98, TMEM9B, TMIE, TMIGD1, TMIGD2, TMIGD3, TMPO, TMPPE, TMPRSS11A, TMPRSS11B, TMPRSS11D, TMPRSS11E, TMPRSS11F, TMPRSS12, TMPRSS13, TMPRSS15, TMPRSS2, TMPRSS3, TMPRSS4, TMPRSS5, TMPRSS6, TMPRSS7, TMPRSS9, TMTC1, TMTC2, TMTC3, TMTC4, TMUB1, TMUB2, TMX1, TMX2, TMX3, TMX4, TNF, TNFRSF10A, TNFRSF10B, TNFRSF10D, TNFRSF11A, TNFRSF12A, TNFRSF13B, TNFRSF13C, TNFRSF14, TNFRSF17, TNFRSF18, TNFRSF19, TNFRSF1A, TNFRSF1B, TNFRSF21
- TNFRSF25, TNFRSF4, TNFRSF8, TNFRSF9, TNFSF10, TNFSF11, TNFSF12, TNFSF13B, TNFSF14, TNFSF15, TNFSF18, TNFSF4, TNFSF8, TNFSF9, TNMD, TOMM20, TOMM20L, TOMM22, TOMM40, TOMM40L, TOMM5, TOMM7, TOMM70, TOMT, TOR1AIP1, TOR1AIP2, TOR4A, TP53I11, TP53I13, TPBG, TPBGL, TPCN1, TPCN2, TPO, TPRA1, TPSG1, TPST1, TPST2, TPTE, TPTE2, TRA, TRABD2A, TRABD2B, TRAC, TRAF3IP3, TRAM1, TRAM1L1, TRAM2, TRARG1, TRAT1
- TRB, TRBC1, TRBC2, TRDC, TRDN, TREM1, TREM2, TREML1, TREML2, TRGC1, TRGC2, TRHDE, TRHR, TRIL, TRIM13, TRIM59, TRIQK, TRPA1, TRPC1, TRPC3, TRPC4, TRPC5, TRPC6, TRPC7, TRPM1, TRPM2, TRPM3, TRPM4, TRPM5, TRPM6, TRPM7, TRPM8, TRPV1, TRPV2, TRPV3, TRPV4, TRPV5, TRPV6, TSBP1, TSHR, TSNARE1, TSPAN1, TSPAN10, TSPAN11, TSPAN12, TSPAN13, TSPAN14, TSPAN15, TSPAN16, TSPAN17
- TSPAN18, TSPAN19, TSPAN2, TSPAN3, TSPAN31, TSPAN32, TSPAN33, TSPAN4, TSPAN5, TSPAN6, TSPAN7, TSPAN8, TSPAN9, TSPO, TSPO2, TTMP, TTTY13, TTYH1, TTYH2, TTYH3, TUG1, TUNAR, TUSC3, TVP23A, TVP23B, TVP23C, TXNDC11, TXNDC15, TYR, TYRO3, TYROBP, TYRP1, UBAC2, UBE2J1, UBE2J2, UBIAD1, UBR3, UBXN8, UCP1, UCP2, UCP3, UGCG, UGT1A1, UGT1A10, UGT1A3, UGT1A4, UGT1A5, UGT1A6, UGT1A7, UGT1A8
- UGT1A9, UGT2A1, UGT2A2, UGT2A3, UGT2B10, UGT2B11, UGT2B15, UGT2B17, UGT2B28, UGT2B4, UGT2B7, UGT3A1, UGT3A2, UGT8, UMODL1, UNC50, UNC5A, UNC5B, UNC5C, UNC5CL, UNC5D, UNC79, UNC80, UNC93A, UNC93B1, UPK1A, UPK1B, UPK2, UPK3A, UPK3B, UPK3BL1, UPK3BL2, UQCC3, UQCC4, UQCC5, UQCC6, UQCR10, UQCR11, UQCRFS1, UQCRFS1P1, UQCRQ, USE1, USH2A, USP19, USP30, UST, UTS2R, UXS1, VAMP1, VAMP2
- VAMP3, VAMP4, VAMP5, VAMP7, VAMP8, VANGL1, VANGL2, VAPA, VAPB, VASN, VCAM1, VDAC1, VDAC2, VDAC3, VEZT, VIPR1, VIPR2, VKORC1, VKORC1L1, VLDLR, VMA12, VMA21, VMP1, VN1R1, VN1R17P, VN1R2, VN1R3, VN1R4, VN1R5, VOPP1, VPS35L, VRK2, VSIG1, VSIG10, VSIG10L, VSIG10L2, VSIG2, VSIG4, VSIG8, VSIR, VSTM1, VSTM2B, VSTM4, VSTM5, VTCN1, VTI1A, VTI1B, WBP1L, WDR83OS, WFS1
- WLS, WSCD1, WSCD2, XBP1, XCR1, XG, XK, XKR3, XKR4, XKR5, XKR6, XKR7, XKR8, XKR9, XKRX, XKRY, XPR1, XXYLT1, XYLT1, XYLT2, YIF1A, YIF1B, YIPF1, YIPF2, YIPF3, YIPF4, YIPF5, YIPF6, YIPF7, YME1L1, YWHAH-AS1, ZACN, ZAN, ZDHHC1, ZDHHC11, ZDHHC11B, ZDHHC12, ZDHHC13, ZDHHC14, ZDHHC15, ZDHHC16, ZDHHC17, ZDHHC18, ZDHHC19, ZDHHC2, ZDHHC20, ZDHHC21, ZDHHC22, ZDHHC23, ZDHHC24
- ZDHHC3, ZDHHC4, ZDHHC5, ZDHHC6, ZDHHC7, ZDHHC8, ZDHHC9, ZFPL1, ZFYVE27, ZMPSTE24, ZNF593OS, ZNRF3, ZNRF4, ZP1, ZP2, ZP3, ZP4, ZPLD1

Category: transmembrane (part 2 of 2)